Pathway figure: Proposed model of the PolS-PolR regulatory role in poly-P metabolism and Pi transport
Paper: The PolS-PolR Two-Component System Regulates Genes Involved in Poly-P Metabolism and Phosphate Transport in Microlunatus phosphovorus. Chuanqing Zhong, et al. Front Microbiol. 2019;10:2127. PMC6754071, F7

Caption: Proposed model of the PolS-PolR regulatory role in poly-P metabolism and Pi transport. (A) The diagram of poly-P metabolic pathway in M. phosphovorus NM-1 (He and McMahon, ; Kawakoshi et al., ). The locus tags and gene symbols related to the metabolism of Poly-P were annotated. The target genes of PolR were marked in red. (B) The putative mechanism of PolR regulating poly-P metabolism and Pi transport. The regulation of target genes by non-phosphorylated and phosphorylated PolR is indicated by gray lines and red lines, respectively. The relative degree of promoter binding is indicated by the number of “+,”and “–” indicates that PolR does not bind to the promoter.
